Model involving Cfh/Cfhr2 Mmus PMID:17028856 ln
GO-CAM causal activity model. Organism: Mus musculus.
Gene products: Cfh, Cfhr2, Cfhr4

Activities:
1. heparin binding, enabled by Cfh [PMID 17028856]
   occurs in: extracellular region [PMID 17028856]
2. heparin binding, enabled by Cfhr4 [PMID 17028856]
   occurs in: extracellular region [PMID 17028856]
3. complement component C3b binding, enabled by Cfh [PMID 17028856]
4. complement component C3b binding, enabled by Cfhr2 [PMID 17028856]
5. heparin binding, enabled by Cfhr2 [PMID 17028856]
6. complement component C3b binding, enabled by Cfhr4 [PMID 17028856]